A model for the role tRNAfMet abundance in translation initiation from CATam1 mRNA
Crucial contribution of the multiple copies of the initiator tRNA genes in the fidelity of tRNAfMet selection on the ribosomal P-site in Escherichia coli. Suman Kapoor, et al. Nucleic Acids Res. 2011 Jan;39(1):202-212. PMC3017606, F6

A model for the role tRNAfMet abundance in translation initiation from CATam1 mRNA. As per the established pathway, the 30S pre-initiation complexes form from 30S subunits, mRNA, initiator tRNA and the initiation factors (Step 1). Subsequently, the 50S subunit docks on to the 30S pre-initiation complex to form 70S complex (Step 2) which can then enter the elongation step (Step 3) to translate an mRNA. (A) A high occupancy of the P-site of the 30S subunit by the wild-type tRNAfMet is facilitated by its structural features (which include the 3GC base pairs in the anticodon stem) and the initiation factors. Lack of the correct pairing between the anticodon (CAU) of the P-site bound tRNA and the initiation codon, UAG of the reporter CATam1 mRNA (in the vicinity of S.D. sequence, not shown) disallows formation of a productive 30S pre-initiation complex, and the subsequent steps of initiation leading to a CmS phenotype. (B) Under the conditions of low abundance of tRNAfMet, a low occupancy of the ribosomal P-site by tRNAfMet allows for a finite probability of the P-site occupancy by tRNAs lacking the 3GC base pairs (e.g. the 3GC or the supE tRNAs), and initiation by them leading to the synthesis of CAT and a CmR phenotype (see ‘Discussion’ section for further details). Symbols for the various factors are as indicated. Letters E, P and A in gray refer to the E-, P- and A-site on the 30S and 50S subunits. The L-shaped molecules are tRNAs (blue: tRNAfMet; light green: 3GC or supE tRNAs), and the red crosses in (A) indicate failure of the 50S subunit docking and transition of the complexes into the elongation phase.
